MNXR204417: reaction in the MetaNetX namespace

Reaction: 500 D-glucose (MNXM1364061) = beta-cellobiose (MNXM726890) + 499 H2O (WATER)
Not balanced or not checked.
Compounds:
- D-glucose (MNXM1364061; chebi:4167), C6H12O6, charge 0, SMILES OC[C@H]1OC(O)[C@H](O)[C@@H](O)[C@@H]1O
- beta-cellobiose (MNXM726890; chebi:36217), C12H22O11, charge 0, SMILES OC[C@H]1O[C@@H](O[C@H]2[C@H](O)[C@@H](O)[C@H](O)O[C@@H]2CO)[C@H](O)[C@@H](O)[C@@H]1O
- H2O (WATER; mnx:WATER), H2O, charge 0, SMILES [H]O[H]

The same reaction in each source database:
- VMH CELLUL_DEGe: 499 Water + Cellulose, chain length 500 glc_D assumed, DOI: 10.1002/anie.200460587 => 500 D-glucose
- VMH CELLUL_DEGepp: 499 Water + Cellulose, chain length 500 glc_D assumed, DOI: 10.1002/anie.200460587 => 500 D-glucose
